Pathway figure: Proposed metabolic pathways for lignin-to-PHA bioconversion
Paper: Simultaneous Improvements of Pseudomonas Cell Growth and Polyhydroxyalkanoate Production from a Lignin Derivative for Lignin-Consolidated Bioprocessing. Xiaopeng Wang, et al. Appl Environ Microbiol. 2018 Sep 15;84(18):e01469-18. PMC6121988, FIG 1
Automatic matches of the figure's words to Homo sapiens gene names (unchecked): KAT2B, NDUFAB1, A1CF, MCAT, FADD, CDH3, CAT, CISH

Caption: Proposed metabolic pathways for lignin-to-PHA bioconversion. Key genes and metabolic intermediates are highlighted in red. Identifications (IDs) of the corresponding genes in A514 are shown. (A) Lignin degradation pathways. Dashed arrows indicate multiple steps. (B) De novo fatty acid biosynthesis. (C) β-Oxidation pathway. After each turn of the cycle, an acyl-CoA (indicated as Cn) that is two carbons shorter than the initial one (indicated as Cn + 2) is generated. The dashed line connects acyl-CoA intermediates of different chain lengths. (D) PHA biosynthesis pathways. (E, F, and G) Expression ratios for alkK homologs and phaG and phaJ genes, as well as for PHA synthetic genes, in A514 that were grown under the low-N conditions, compared to those grown under the high-N conditions. The ratios that were >1 were defined as induced. (H) Expression levels of the phaJ4, phaG, and alkK (PputA514_1839) genes in A514 under both high-N and low-N conditions. The inset in panel H shows the expression level of phaJ4 at an appropriate scale. The expression levels and expression ratios are defined in Materials and Methods.
